6-pyruvoyltetrahydropterin 2'-reductase
EC 1.1.1.220
Class: Oxidoreductases > Acting on the CH-OH group of donors > With NAD+ or NADP+ as acceptor
Systematic name: 6-lactoyl-5,6,7,8-tetrahydropterin:NADP+ 2'-oxidoreductase
Also called: 6-pyruvoyltetrahydropterin reductase; 6PPH4(2'-oxo) reductase; 6-pyruvoyl tetrahydropterin (2'-oxo)reductase; 6-pyruvoyl-tetrahydropterin 2'-reductase; pyruvoyl-tetrahydropterin reductase

Reaction:
  6-lactoyl-5,6,7,8-tetrahydropterin + NADP+ = 6-pyruvoyltetrahydropterin + NADPH + H+

Reactions in KEGG:
  6-Lactoyl-5,6,7,8-tetrahydropterin + NADP+ <=> 6-Pyruvoyltetrahydropterin + NADPH + H+ (R04285)

Substrates:
  6-lactoyl-5,6,7,8-tetrahydropterin; NADP+

Products:
  6-pyruvoyltetrahydropterin; NADPH; H+

Comment:
  Not identical with EC 1.1.1.153 sepiapterin reductase.

History:
  EC 1.1.1.220 created 1989

References:
  Milstien S and Kaufman S. Biosynthesis of tetrahydrobiopterin: conversion of dihydroneopterin triphosphate to tetrahydropterin intermediates. Biochem Biophys Res Commun 128:1099-107 (1985) PMID:4004850
